Organism: Shewanella baltica (strain OS185)

Sub-pathway: 5-aminolevulinate from L-glutamyl-tRNA(Glu)
Step 1 of 2: Glutamyl-tRNA reductase, gene hemA (Shew185_3615), UniProt A6WSF1, EC 1.2.1.70
  (S)-4-amino-5-oxopentanoate + tRNA(Glu) + NADP(+) = L-glutamyl-tRNA(Glu) + NADPH + H(+) [RHEA:12344]
  Evidence for the pathway: by sequence model
Step 2 of 2: Glutamate-1-semialdehyde 2,1-aminomutase, gene hemL (Shew185_1204), UniProt A6WKL6, EC 5.4.3.8
  (S)-4-amino-5-oxopentanoate = 5-aminolevulinate [RHEA:14265]
  Cofactors: pyridoxal 5'-phosphate
  Location: Cytoplasm
  Evidence for the pathway: by sequence model

Sub-pathway: coproporphyrinogen-III from 5-aminolevulinate
Step 2 of 4: Porphobilinogen deaminase, gene hemC (Shew185_3978), UniProt A6WTG0, EC 2.5.1.61
  4 porphobilinogen + H2O = hydroxymethylbilane + 4 NH4(+) [RHEA:13185]
  Cofactors: dipyrromethane
  Function: Tetrapolymerization of the monopyrrole PBG into the hydroxymethylbilane pre-uroporphyrinogen in several discrete steps.
  Evidence for the pathway: by sequence model
Step 4 of 4: Uroporphyrinogen decarboxylase, gene hemE (Shew185_3920), UniProt A6WTA5, EC 4.1.1.37
  uroporphyrinogen III + 4 H(+) = coproporphyrinogen III + 4 CO2 [RHEA:19865]
  Location: Cytoplasm
  Evidence for the pathway: by sequence model

Sub-pathway: protoporphyrinogen-IX from coproporphyrinogen-III (O2 route)
Step 1 of 1: Oxygen-dependent coproporphyrinogen-III oxidase, gene hemF (Shew185_0033), UniProt A6WHB7, EC 1.3.3.3
  coproporphyrinogen III + O2 + 2 H(+) = protoporphyrinogen IX + 2 CO2 + 2 H2O [RHEA:18257]
  Cofactors: a divalent metal cation
  Location: Cytoplasm
  Function: Involved in the heme biosynthesis. Catalyzes the aerobic oxidative decarboxylation of propionate groups of rings A and B of coproporphyrinogen-III to yield the vinyl groups in protoporphyrinogen-IX.
  Evidence for the pathway: by sequence model

Pathway: protoporphyrin-IX biosynthesis (porphyrin-containing compound metabolism) in Shewanella baltica (strain OS185).
